Organism: Pseudothermotoga lettingae (strain ATCC BAA-301 / DSM 14385 / NBRC 107922 / TMO) (Thermotoga lettingae)

Sub-pathway: 7,8-dihydroneopterin triphosphate from GTP
Step 1 of 1: GTP cyclohydrolase FolE2, gene folE2 (Tlet_1638), UniProt A8F7Q8, EC 3.5.4.16
  GTP + H2O = 7,8-dihydroneopterin 3'-triphosphate + formate + H(+) [RHEA:17473]
  Evidence for the pathway: by sequence model

Pathway: 7,8-dihydroneopterin triphosphate biosynthesis (cofactor biosynthesis) in Pseudothermotoga lettingae (strain ATCC BAA-301 / DSM 14385 / NBRC 107922 / TMO) (Thermotoga lettingae).
